Novak2001_FissionYeast_CellCycle (BioModels BIOMD0000000111)

Organism: Schizosaccharomycetaceae
Publication: PMID 12779461
Annotated as: KEGG spo04111, GO:0000278, Reactome REACT_152

The model reproduces the time evolution of several species as depicted in Fig 4 of the paper. Events have been used to reset cell mass when the value of M-phase promoting factor (MPF) decreases through 0.1. The model was successfully tested on Cell Designer.

Compartments: cell (size 1) GO:0005623

Species
- Total cdc13: symbol cdc13T; initial 0.2; InterPro IPR015454
- preMPF: initial 0; UniProt P04551 cdc2; InterPro IPR015454
- ste9: initial 1; UniProt O13286 srw1
- slp1T: initial 0; UniProt P78972 slp1
- slp1: initial 2.2; UniProt P78972 slp1
- IEP: initial 0
- rum1T: initial 0; UniProt P40380 rum1
- SK: initial 0; UniProt P24865 cig1
- Cell Mass: symbol M; initial 1
- M-phase promoting factor: symbol MPF; initial 0; UniProt P04551 cdc2; InterPro IPR015454

Reactions
1. cdc13T synthesis: (nothing) => Total cdc13
   modifier: Cell Mass (raises the rate)
   rate = k1 * M
   GO:0007346, GO:0006412
2. Targeting cdc13T to APC core: Total cdc13 => (nothing)
   modifiers: ste9 (raises the rate), slp1 (raises the rate)
   rate = (k2_prime + k2_double_prime * ste9 + k2_triple_prime * slp1) * cdc13T
   GO:0008054, GO:0007092
3. wee1 dependent MPF inactivation: (nothing) => preMPF
   modifier: Total cdc13
   rate = kwee * (cdc13T - preMPF)
   EC 2.7.10.2, GO:0018108, GO:0045736, Reactome REACT_6178
4. cdc25 dependent preMPF phosphorylation: preMPF => (nothing)
   rate = k25 * preMPF
   EC 3.1.3.48, GO:0004725, GO:0010389, Reactome REACT_6257.1
5. preMPF inactivation: preMPF => (nothing)
   modifiers: ste9 (raises the rate), slp1 (raises the rate)
   rate = (k2_prime + k2_double_prime * ste9 + k2_triple_prime * slp1) * preMPF
   GO:0008054, GO:0000216, GO:0007092
6. slp1 dependent ste9 activation: (nothing) => ste9
   modifier: slp1
   rate = (k3_prime + k3_double_prime * slp1) * (1 - ste9) / (J3 + 1 - ste9)
   GO:0035307
7. ste9 phosphorylation (inactivation) by starter kinase: ste9 => (nothing)
   modifiers: SK (raises the rate), M-phase promoting factor (raises the rate)
   rate = (k4_prime * SK + k4 * MPF) * ste9 / (J4 + ste9)
   GO:0006468
8. slp1T activation by MPF: (nothing) => slp1T
   modifier: M-phase promoting factor (raises the rate)
   rate = k5_prime + k5_double_prime * MPF^4 / (J5^4 + MPF^4)
   GO:0006468
9. slp1T inactivation: slp1T => (nothing)
   rate = k6 * slp1T
   GO:0044257
10. slp1 activation by intermediary enzyme: (nothing) => slp1
   modifiers: IEP (raises the rate), slp1T (raises the rate)
   rate = k7 * IEP * (slp1T - slp1) / (J7 + slp1T - slp1)
   GO:0051443
11. slp1 inactivation: slp1 => (nothing)
   rate = k8 * slp1 / (J8 + slp1)
   GO:0044257
12. slp1 inactivation: slp1 => (nothing)
   rate = k6 * slp1
   GO:0044257
13. Intermediary enzyme activation: (nothing) => IEP
   modifier: M-phase promoting factor
   rate = k9 * MPF * (1 - IEP) / (J9 + 1 - IEP)
   GO:0006468
14. IEP inactivation: IEP => (nothing)
   rate = k10 * IEP / (J10 + IEP)
   GO:0006470
15. rum1T activation: (nothing) => rum1T
   rate = k11
   GO:0031657
16. SK dependent rum1T inactivation: rum1T => (nothing)
   modifiers: SK (raises the rate), M-phase promoting factor (raises the rate)
   rate = (k12 + k12_prime * SK + k12_double_prime * MPF) * rum1T
   GO:0031657
17. SK synthesis: (nothing) => SK
   rate = k13 * TF
   GO:0006412
18. SK degradation: SK => (nothing)
   rate = k14 * SK
   GO:0044257
19. Cell growth: (nothing) => Cell Mass
   rate = mu * M
   GO:0016049

Rules and equations
- sigma = cdc13T + rum1T + Kdiss
- Trimer = 2 * cdc13T * rum1T / (sigma + (sigma^2 - 4 * cdc13T * rum1T)^0.5)
- MPF = (cdc13T - preMPF) * (cdc13T - Trimer) / cdc13T
- TF = 2 * k15 * M * J16 / (k16_prime + k16_double_prime * MPF - k15 * M + (k16_prime + k16_double_prime * MPF) * J15 + k15 * M * J16 + sqrt((k16_prime + k16_double_prime * MPF - k15 * M + (k16_prime + k16_double_prime * MPF) * J15 + k15 * M * J16)^2 - 4 * (k16_prime + k16_double_prime * MPF - k15 * M) * k15 * M * J16))
- kwee = kwee_prime + (kwee_double_prime - kwee_prime) * 2 * Vawee * Jiwee / (Viwee * MPF - Vawee + Viwee * MPF * Jawee + Vawee * Jiwee + sqrt((Viwee * MPF - Vawee + Viwee * MPF * Jawee + Vawee * Jiwee)^2 - 4 * (Viwee * MPF - Vawee) * Vawee * Jiwee))
- k25 = k25_prime + (k25_double_prime - k25_prime) * 2 * Va25 * MPF * Ji25 / (Vi25 - Va25 * MPF + Vi25 * Ja25 + Va25 * MPF * Ji25 + sqrt((Vi25 - Va25 * MPF + Vi25 * Ja25 + Va25 * MPF * Ji25)^2 - 4 * (Vi25 - Va25 * MPF) * Va25 * MPF * Ji25))

Parameters
flag_MPF = 0; Kdiss = 0.001; k15 = 1.5 min inv; J16 = 0.01; k16_prime = 1 min inv; k16_double_prime = 2 min inv; J15 = 0.01; kwee_prime = 0.15 min inv; kwee_double_prime = 1.3 min inv; Vawee = 0.25 min inv; Jiwee = 0.01; Viwee = 1 min inv
Jawee = 0.01; k25_prime = 0.05 min inv; k25_double_prime = 5 min inv; Va25 = 1 min inv; Ji25 = 0.01; Vi25 = 0.25 min inv; Ja25 = 0.01; k1 = 0.03 min inv; k2_prime = 0.03 min inv; k2_double_prime = 1 min inv; k2_triple_prime = 0.1 min inv; k3_prime = 1 min inv
k3_double_prime = 10 min inv; J3 = 0.01; k4_prime = 2 min inv; k4 = 35 min inv; J4 = 0.01; k5_prime = 0.005 min inv; k5_double_prime = 0.3 min inv; J5 = 0.3; k6 = 0.1 min inv; k7 = 1 min inv; J7 = 0.001; k8 = 0.25 min inv
J8 = 0.001; k9 = 0.1 min inv; J9 = 0.01; k10 = 0.04 min inv; J10 = 0.01; k11 = 0.1 min inv; k12 = 0.01 min inv; k12_prime = 1 min inv; k12_double_prime = 3 min inv; k13 = 0.1 min inv; k14 = 0.1 min inv; mu = 0.005 min inv

Events
- event_0000001: when MPF <= 0.1 and flag_MPF = 1, set M = M / 2, flag_MPF = 0
- event_0000002: when MPF > 0.1, set flag_MPF = 1